Ortholog: protomycinolide IV synthase 5
KEGG ortholog K24562
Symbol: mycAV

Reactions catalysed
3 Malonyl-CoA + 5 Methylmalonyl-CoA + 7 NADPH + 7 H+ <=> Protomycinolide IV + 8 CoA + 8 CO2 + 4 H2O + 7 NADP+ (R12660)

Pathways
Biosynthesis of 12-, 14- and 16-membered macrolides (map00522)
Metabolic pathways (map01100)

Modules
Mycinamicin biosynthesis, malonyl-CoA + methylmalonyl-CoA => protomycinolide IV => mycinamicin II (M00934)

Functional classification
KEGG Orthology (KO) > Brite Hierarchies > Protein families: metabolism > Polyketide biosynthesis proteins
Polyketide biosynthesis proteins > Polyketide synthase (PKS) > Modular type I PKS > cis-AT PKS > Protomycinolide IV synthase

References
Anzai Y et al. The targeted inactivation of polyketide synthase mycAV in the mycinamicin producer, Micromonospora griseorubida, and a complementation study. FEMS Microbiol Lett 238:315-20 (2004) doi:10.1016/j.femsle.2004.07.050
